A KEGG module

Reaction steps:
1) Pyruvate => (S)-2-Acetolactate. (S)-2-Acetolactate + CO2 <=> 2 Pyruvate (R00226, EC 2.2.1.6); catalysed by acetolactate synthase I/II/III large subunit (ilvB, ilvG, K01652), acetolactate synthase I/III small subunit (ilvH, ilvN, K01653), acetolactate synthase II small subunit (ilvM, K11258). Genes: budding yeast ILV2, ILV6; Arabidopsis CSR1, AT2G31810, VAT1; E. coli ilvI, ilvB, ilvH, ilvN, ilvM.
2) (S)-2-Acetolactate => 3-Hydroxy-3-methyl-2-oxobutanoic acid. (S)-2-Acetolactate <=> 3-Hydroxy-3-methyl-2-oxobutanoic acid (R05071, EC 1.1.1.86, 5.4.99.3); catalysed by ketol-acid reductoisomerase (ilvC, K00053). Genes: budding yeast ILV5; Arabidopsis AT3G58610; E. coli ilvC.
3) 3-Hydroxy-3-methyl-2-oxobutanoic acid => (R)-2,3-Dihydroxy-3-methylbutanoate. (R)-2,3-Dihydroxy-3-methylbutanoate + NADP+ <=> 3-Hydroxy-3-methyl-2-oxobutanoic acid + NADPH + H+ (R04440, EC 1.1.1.86); catalysed by ketol-acid reductoisomerase (ilvC, K00053). Genes: budding yeast ILV5; Arabidopsis AT3G58610; E. coli ilvC.
* Alternative to steps 2-3: (S)-2-Acetolactate => (R)-2,3-Dihydroxy-3-methylbutanoate. (R)-2,3-Dihydroxy-3-methylbutanoate + NADP+ <=> (S)-2-Acetolactate + NADPH + H+ (R04439, EC 1.1.1.383, 1.1.1.86); catalysed by ketol-acid reductoisomerase (ilvC, K00053). Genes: budding yeast ILV5; Arabidopsis AT3G58610; E. coli ilvC.
4) (R)-2,3-Dihydroxy-3-methylbutanoate => 3-Methyl-2-oxobutanoic acid. (R)-2,3-Dihydroxy-3-methylbutanoate <=> 3-Methyl-2-oxobutanoic acid + H2O (R04441, EC 4.2.1.9); catalysed by dihydroxy-acid dehydratase (ilvD, K01687). Genes: budding yeast ILV3; Arabidopsis AT3G23940; E. coli ilvD.
5) 3-Methyl-2-oxobutanoic acid => L-Valine. L-Valine + 2-Oxoglutarate <=> 3-Methyl-2-oxobutanoic acid + L-Glutamate (R01214, EC 2.6.1.42, 2.6.1.6); catalysed by branched-chain amino acid aminotransferase (ilvE, K00826). Genes: human BCAT1, BCAT2; budding yeast BAT1, BAT2; Arabidopsis BCAT-1, BCAT-2, BCAT7, AT1G50110, BCAT3, ATBCAT-5; E. coli ilvE.
6) New starting compound: 2-Oxobutanoate => (S)-2-Aceto-2-hydroxybutanoate. Pyruvate + 2-Oxobutanoate <=> (S)-2-Aceto-2-hydroxybutanoate + CO2 (R08648, EC 2.2.1.6); catalysed by acetolactate synthase I/II/III large subunit (ilvB, ilvG, K01652), acetolactate synthase I/III small subunit (ilvH, ilvN, K01653), acetolactate synthase II small subunit (ilvM, K11258). Genes: budding yeast ILV2, ILV6; Arabidopsis CSR1, AT2G31810, VAT1; E. coli ilvI, ilvB, ilvH, ilvN, ilvM.
7) (S)-2-Aceto-2-hydroxybutanoate => (R)-3-Hydroxy-3-methyl-2-oxopentanoate. (S)-2-Aceto-2-hydroxybutanoate <=> (R)-3-Hydroxy-3-methyl-2-oxopentanoate (R05069, EC 1.1.1.86, 5.4.99.3); catalysed by ketol-acid reductoisomerase (ilvC, K00053). Genes: budding yeast ILV5; Arabidopsis AT3G58610; E. coli ilvC.
8) (R)-3-Hydroxy-3-methyl-2-oxopentanoate => (R)-2,3-Dihydroxy-3-methylpentanoate. (R)-2,3-Dihydroxy-3-methylpentanoate + NADP+ <=> (R)-3-Hydroxy-3-methyl-2-oxopentanoate + NADPH + H+ (R05068, EC 1.1.1.86); catalysed by ketol-acid reductoisomerase (ilvC, K00053). Genes: budding yeast ILV5; Arabidopsis AT3G58610; E. coli ilvC.
9) (R)-2,3-Dihydroxy-3-methylpentanoate => (S)-3-Methyl-2-oxopentanoic acid. (R)-2,3-Dihydroxy-3-methylpentanoate <=> (S)-3-Methyl-2-oxopentanoic acid + H2O (R05070, EC 4.2.1.9); catalysed by dihydroxy-acid dehydratase (ilvD, K01687). Genes: budding yeast ILV3; Arabidopsis AT3G23940; E. coli ilvD.
10) (S)-3-Methyl-2-oxopentanoic acid => L-Isoleucine. L-Isoleucine + 2-Oxoglutarate <=> (S)-3-Methyl-2-oxopentanoic acid + L-Glutamate (R02199, EC 2.6.1.42); catalysed by branched-chain amino acid aminotransferase (ilvE, K00826). Genes: human BCAT1, BCAT2; budding yeast BAT1, BAT2; Arabidopsis BCAT-1, BCAT-2, BCAT7, AT1G50110, BCAT3, ATBCAT-5; E. coli ilvE.

Required orthologs, block by block:
1) complex of acetolactate synthase I/II/III large subunit (ilvB, ilvG, K01652) + [acetolactate synthase I/III small subunit (ilvH, ilvN, K01653) or acetolactate synthase II small subunit (ilvM, K11258)]
2) ketol-acid reductoisomerase (ilvC, K00053)
3) dihydroxy-acid dehydratase (ilvD, K01687)
4) branched-chain amino acid aminotransferase (ilvE, K00826)

Logical definition:
K01652+(K01653,K11258) K00053 K01687 K00826

Organisms with the complete set:
* 8020 genomes: Bacteria 7370, Archaea 291, Fungi 187, Plants 172
* Including Saccharomyces cerevisiae (budding yeast), Arabidopsis thaliana (thale cress), Escherichia coli K-12 MG1655, Bacillus subtilis subsp. subtilis 168

This module is Valine/isoleucine biosynthesis, pyruvate => valine / 2-oxobutanoate => isoleucine.
KEGG module M00019
Class: Pathway modules > Amino acid metabolism > Branched-chain amino acid metabolism

Pathways:
* Valine, leucine and isoleucine biosynthesis (map00290)
* Pantothenate and CoA biosynthesis (map00770)
* Metabolic pathways (map01100)
* Biosynthesis of secondary metabolites (map01110)
* 2-Oxocarboxylic acid metabolism (map01210)
* Biosynthesis of amino acids (map01230)

Reaction modules:
* RM033  Branched-chain addition (branched-chain amino acid synthesis)
